Pathway figure: Pathway networks related to estrogen receptor alpha
Paper: Genome-Wide Investigation of Genes Regulated by ERα in Breast Cancer Cells. Shuning Wang, et al. Molecules. 2018 Oct;23(10):2543. PMC6222792, Figure 5
Automatic matches of the figure's words to Homo sapiens gene names (unchecked): VCL, SESN2, KLRC2, HHIP, CSF3, ASNS, INHBE, F2RL3, PHGDH, CTH, CS, MAPT, MTOR, DDIT4, CXXC4, INHBA, ID3, DHCR7, ID4, FDFT1, NSDHL, LY96, FADS2, FOS, MMAB, MMP1, RAB3B, DUSP1, CHST4

Caption: Pathway networks of differentially expressed genes. The yellow elliptical box means the DEGs and the quadrate box means the KEGG signaling pathway. The p-value from 0 to 1 is indicated in red to white. (a) KEGG pathway network of up regulated genes. (b) KEGG pathway network of down regulated genes.
